(2Z,6Z)-farnesyl diphosphate = germacrene A + diphosphate
Rhea reaction RHEA:68776

Participants:
- (2Z,6Z)-farnesyl diphosphate [2-cis,6-cis-farnesyl diphosphate(3−)]: CHEBI:60374; formula C15H25O7P2, charge -3; SMILES CC(C)=CCC/C(C)=C\CC/C(C)=C\COP(=O)([O-])OP(=O)([O-])[O-]
- germacrene A: CHEBI:36517; formula C15H24, charge 0; SMILES C=C(C)C1C/C=C(\C)CC/C=C(\C)CC1
- diphosphate [diphosphate(3−)]: CHEBI:33019; formula HO7P2, charge -3; SMILES O=P([O-])([O-])OP(=O)([O-])O
Reaction SMILES (left to right): CC(C)=CCC/C(C)=C\CC/C(C)=C\COP(=O)([O-])OP(=O)([O-])[O-]>>C=C(C)C1C/C=C(\C)CC/C=C(\C)CC1.O=P([O-])([O-])OP(=O)([O-])O
Status: approved, chemically balanced.

Enzymes curated in Swiss-Prot (1 proteins, 1 organisms):
- Solanum habrochaites (Wild tomato) (Lycopersicon hirsutum): TPS9, Terpene synthase 9 (G8H5M7; physiological direction left-to-right; experimental; PMID:21818683)

Literature: PMID:21818683
